A KEGG ortholog group

Functional classification
- KEGG Orthology (KO) > Brite Hierarchies > Protein families: signaling and cellular processes > Transporters
- Transporters > Other transporters > Transmembrane electron carriers

This ortholog is menaquinone reductase, molybdopterin-binding-like subunit.
KEGG ortholog K23302
Symbol: qrcB

Cross-references
- COG: COG0243
- TC: 5.A.3

References
- Venceslau SS et al. The Qrc membrane complex, related to the alternative complex III, is a menaquinone reductase involved in sulfate respiration. J Biol Chem 285:22774-83 (2010) doi:10.1074/jbc.M110.124305
